# protein phloem unloading modulator
KEGG ortholog K28531
Symbol: PLM

Genes in model organisms:
* Arabidopsis thaliana (thale cress): AT1G43580
* Oryza sativa japonica (Japanese rice): 4329602, 4335845
